ABC transporters for the uptake of iron/ siderophores

Organism: Bacillus subtilis 168
Source: SubtiWiki functional category

Parent categories: Cellular processes > Homeostasis > Acquisition of iron

Genes and their functions:
- fecC (BSU_07520): iron uptake
   product: iron/ citrate ABC transporter (binding protein)
   localization: associated to the membrane (via fecD-fecE) [PMID 10092453, 18763711]; extracellular (signal peptide) [PMID 18957862], lipid modification as retention signal
- fecD (BSU_07510): acquisition of iron
   product: iron/citrate ABC transporter (permease)
   localization: cell membrane [PMID 10092453]
- fecE (BSU_07500): iron uptake
   product: iron/citrate ABC transporter (permease)
   localization: cell membrane [PMID 10092453]
- fecF (BSU_07490): iron uptake
   product: iron/citrate ABC transporter (ATP-binding protein)
   EC: 3.6.3.-
   localization: associated to the membrane (via fecD-fecE) [PMID 10092453]
- feuA (BSU_01630): acquisition of iron
   product: ABC transporter for the siderophores Fe-enterobactin and Fe-bacillibactin (binding protein) [PMID 28283524]
   modification: FeuA is a lipoprotein with a N-acetyl-S-diacyl-glyceryl-cysteine structure  [PMID 22303020]
   localization: associated to the membrane (lipoprotein) [PMID 22303020]; extracellular (signal peptide) [PMID 18957862]
- feuB (BSU_01620): acquisition of iron
   product: ABC transporter for the siderophores Fe-enterobactin and Fe-bacillibactin (integral membrane protein)
   localization: cell membrane [PMID 10092453]
- feuC (BSU_01610): acquisition of iron
   product: ABC transporter for the siderophores Fe-enterobactin and Fe-bacillibactin (integral membrane protein)
   localization: cell membrane [PMID 10092453]
- fhuB (BSU_33310): siderophore uptake
   product: hydroxamate siderophore ABC transporter  (ferrichrome und ferrioxamine) (permease)
   localization: cell membrane (according to UniProt)
- fhuC (BSU_33290): siderophore uptake
   product: hydroxamate siderophore ABC transporter (ATP-binding protein) (ferrichrome und ferrioxamine)
   EC: 3.6.3.34
   reaction: ATP + H2O + Fe3+-hydroxamate complex-[hydroxamate-binding protein](Side 1) => ADP + phosphate + Fe3+-hydroxamate complex(Side 2) + [hydroxamate-binding protein] (according to UniProt)
   localization: cell membrane (according to UniProt)
- fhuD (BSU_33320): siderophore uptake
   product: hydroxamate siderophore ABC transporter (only ferrichrome) (binding protein)
   localization: cell membrane (according to Swiss-Prot),  extracellular (signal peptide) [PMID 18957862]
- fhuG (BSU_33300): siderophore uptake
   product: hydroxamate siderophore ABC transporter (ferrichrome und ferrioxamine) (permease)
   localization: cell membrane (according to UniProt)
- fpbN (BSU_03800): acquisition of iron
   product: petrobactin ABC transporter (permease)
   reaction: uptake of the siderophore petrobactin [PMID 19955416]
   localization: cell membrane [PMID 10092453]
- fpbO (BSU_03810): acquisition of iron
   product: petrobactin ABC transporter (permease)
   reaction: uptake of the siderophore petrobactin [PMID 19955416]
   localization: cell  membrane [PMID 10092453]
- fpbP (BSU_03820): acquisition of iron
   product: petrobactin ABC transporter (ATP-binding protein)
   reaction: uptake of the siderophore petrobactin [PMID 19955416]; Fe(III)-siderophore + ATP + H2O => Fe(III)-siderophore + ADP + H+ + phosphate (according to UniProt)
   localization: associated to the membrane (via fpbN-fpbO) [PMID 10092453]
- fpbQ (BSU_03830): acquisition of iron
   product: petrobactin ABC transporter (binding protein)
   reaction: uptake of the siderophore petrobactin [PMID 19955416]
   localization: associated to the membrane (via fpbN-fpbO) [PMID 10092453, 18763711]; extracellular (signal peptide) [PMID 18957862]
- yfhA (BSU_08460): acquisition of iron
   product: ABC transporter for the siderophore schizokinen and arthrobactin (permease)
   localization: cell membrane [PMID 10092453]
- yfiY (BSU_08440): acquisition of iron
   product: ABC transporter for the siderophore schizokinen and arthrobactin (binding protein)
   modification: phosphorylation on (Ser-290 OR Thr-302) [PMID 17218307]
   localization: associated to the membrane (via yfhA-yfiZ) [PMID 10092453, 18763711]; extracellular (signal peptide) [PMID 18957862]
- yfiZ (BSU_08450): acquisition of iron
   product: ABC transporter for the siderophore schizokinen and arthrobactin (permease)
   localization: cell membrane [PMID 10092453]
- yhfQ (BSU_10330): iron uptake
   product: iron/ citrate ABC transporter (solute-binding protein)
   localization: associated to the membrane (via fecD-fecE) [PMID 10092453, 18763711]
- yusV (BSU_32940): acquisition of iron
   product: ABC transporter for the siderophores Fe-enterobactin, Fe-bacillibactin, schizokinen and arthrobactin  (ATP-binding protein)
   reaction: ATPase for the feuA-feuB-feuC siderophore ABC transporter and for the yfhA-yfiY-yfiZ siderophore ABC transporter
   localization: associated to the membrane (via feuB-feuC and yfhA-yfiZ) [PMID 10092453]
- yxeB (BSU_39610): siderophore uptake
   product: hydroxamate siderophore ABC transporter
   localization: extracellular (signal peptide) [PMID 18957862]; membrane, lipid modification as retention signal [PMID 18763711]
